ROCK1/2 (Rho-associated, coiled-coil containing protein kinases)
Signalling relations curated in SPIKE. Organism: Homo sapiens.

- Family with members: ROCK1, ROCK2
- Upstream: RHOA activates (+) ROCK1/2 by physical interaction [Singh 2001, PMID 11350930]